Regulation of autophagy and apoptosis
When apoptosis meets autophagy: deciding cell fate after trauma and sepsis. Ya-Ching Hsieh, et al. Trends Mol Med. ;15(3):129. PMC2814429, Figure 2

Regulation of autophagy and apoptosis. (a) Autophagy. Induction of autophagy requires activity of Beclin1 and its interacting partner, class III phosphoinositide 3 kinase (PI3K), also known as Vps34. Bcl-2/BclXL, can bind to Beclin1 and inhibit autophagy. By contrast, autophagy is negatively regulated by class I PI3K through mammalian target of rapamycin (mTOR). The elongation and shape of autophagosomes are controlled by two protein (and lipid) conjugation systems, namely the autophagy-related gene (ATG)12 pathway and the microtubule-associated protein 1 light chain 3 (LC3 or ATG8)–phosphatidylethanolamine (PE) pathway. These pathways are similar to the ubiquitin conjugation systems and include E1-activating and E2-conjugating enzymes. ATG12 is a first modifier that is essential for the formation of autophagosomal precursors and isolation membranes. ATG12 is activated by ATG7 (an E1 ubiquitin-like enzyme), transferred to ATG10 (an E2 ubiquitin-like enzyme) and conjugated to ATG5, which subsequently forms a complex with ATG16. The membrane-bound ATG12–ATG5–ATG16 complex is a prerequisite for recruitment of LC3-II, the product of the second ubiquitin-like conjugation. Initially, LC3 is cleaved by the protease ATG4 to generate LC3-I. LC3-I is then activated by ATG7, transferred to ATG3 (a second E2 ubiquitin-like enzyme) and conjugated to PE. The resulting LC3-II is recruited into the forming autophagosomal membrane. The Beclin-1–Vps34 autophagy complex can be inhibited by another Beclin-1-interacting partner, the anti-apoptotic protein Bcl-2. After completion of autophagosome formation, a second cleavage by ATG4 results in some removal of PE from LC3-II, reverting it into LC3-I, which is released from the membrane. The remaining membrane-attached LC3-II is degraded by lysosomal proteases. The LC3-II:LC3-I ratio has been demonstrated to correlate with the extent of autophagosome formation. (b) Signaling and processes of autophagy and apoptosis. Autophagy: cytosol, containing proteins or organelles (such as damaged mitochondria), is sequestered by an expanding membrane. This double-membrane structure fuses with the lysosome to form an autolysosome, generating the autophagolysosome. Apoptosis: the extrinsic pathway is mediated by caspase-8, whereas the intrinsic pathway is mediated by caspase-9. FADD (FAS-associated via death domain), an adaptor protein that couples death receptors (such as CD95) and Bcl-2/BclXL, inhibits the loss of mitochondrial membrane potential. Cytochrome c is released from the mitochondria and forms the apoptosome together with apoptotic-protease-activating factor 1 (APAF1) and pro-caspase-9. Active caspase-9 and caspase-8 can activate caspase -3, leading to cell death apoptosis.

Possible Homo sapiens genes, matched automatically to the figure's text: ATG12, ATG7, ATG10, ATG3, MTOR, ATG5, C3, FADD
